Moxifloxacin Drug Metabolism Action Pathway (PW144348)

Organism: Homo sapiens
Category: Drug Action

Compounds and other labels in the diagram:
Moxifloxacin